HDAC5 (Homo sapiens): relations recorded in Comparative Toxicogenomics Database
Gene-to-gene relations here were derived automatically, often by joining two papers through a shared chemical. They need not mean that one gene acts on the other.

HDAC5 controls expression of NR5A1 [PMID 35246761]; SOD2 [PMID 26443543]; STAR [PMID 35246761].
HDAC5 has its expression controlled by EGF [PMID 24758408]; NOG [PMID 27188386]; NR1I2 [PMID 21127053]; NR3C1 [PMID 35246761].
HDAC5 has its state changed by PRKAA1 [PMID 11081517, 15728188, 16584705, 16980613, 18184930, 18332134 and 32 more].
HDAC5 is affected by (-)-epigallocatechin 3-gallate [PMID 18851785]; 17beta-estradiol [PMID 24758408, 31614463, 32030086]; 8-Br-cAMP [PMID 22079614]; Arsenic [PMID 25304211]; Delta(9)-tetrahydrocannabinol [PMID 29691375, 30283037]; FR900359 [PMID 37730182]; N(alpha)-methyl-L-tryptophan [PMID 31054353]; Resveratrol [PMID 23557933, 26443543]; S-(1,2-dichlorovinyl)-L-cysteine [PMID 35811015]; Vitamin E [PMID 19244175]; Zinc deficiency [PMID 18593933]; acrolein [PMID 32699268]; all-trans-retinoic acid [PMID 23724009]; alpha-pinene [PMID 32699268]; aristolochic acid A [PMID 33212167]; benzo[a]pyrene [PMID 27901495]; berberine [PMID 27311644]; bis(2-ethylhexyl) phthalate [PMID 25068794]; caffeine [PMID 35688186]; cisplatin [PMID 27392435, 27594783]; dexamethasone [PMID 35246761]; dorsomorphin [PMID 27188386]; fonofos [PMID 22847954]; lipopolysaccharide [PMID 35811015]; methylarsonous acid [PMID 23891734].
HDAC5 is affected by nickel atom [PMID 24768652, 25583101]; niclosamide [PMID 36318118]; ozone [PMID 32699268, 35430440]; parathion [PMID 22847954]; phenylmercury acetate [PMID 26272509, 27188386]; pterostilbene [PMID 26443543]; rifampicin [PMID 21127053]; silicon dioxide [PMID 25895662]; sulforaphane [PMID 31838189]; sunitinib [PMID 31533062]; terbufos [PMID 22847954]; thapsigargin [PMID 22378314]; urethane [PMID 28818685]; valproic acid [PMID 17292431, 23179753, 25979313, 26272509, 27188386, 28001369]; volatile organic compound [PMID 32699268]; vorinostat [PMID 23891734].
HDAC5 is in a complex with NR3C1; SOD2.